Starch and galactose metabolism

Organism: Neospora caninum Liverpool
Source: Library of Apicomplexan Metabolic Pathways (LAMP)

Enzymes:
- Aldehyde reductase; EC Number: 1.1.1.21; Gene id: NCLIV_002950
- Aldehyde reductase; EC Number: 1.1.1.21; Gene id: NCLIV_036520
- Phosphorylase; EC Number: 2.4.1.1; Gene id: NCLIV_054720
- Starch synthase; EC Number: 2.4.1.11; Gene id: NCLIV_005870
- Bifunctional trehalose-6-phosphate synthase/trehalose phosphatase; EC Number: 2.4.1.15; 3.1.3.12; Gene id: NCLIV_006620
- 1,4-alpha-glucan branching enzyme; EC Number: 2.4.1.18; Gene id: NCLIV_004200
- 1,4-alpha-glucan branching enzyme; EC Number: 2.4.1.18; Gene id: NCLIV_058970
- 1,4-alpha-glucan branching enzyme; EC Number: 2.4.1.18; Gene id: NCLIV_058980
- 1,4-alpha-glucan branching enzyme; EC Number: 2.4.1.18; Gene id: NCLIV_063470
- 4-alpha-glucanotransferase; EC Number: 2.4.1.25; Gene id: NCLIV_035640
- Bifunctional 4-alpha-glucanotransferase/amylo-alpha-1,6-glucosidase; EC Number: 2.4.1.25; 3.2.1.33; Gene id: NCLIV_046100
- 1,3-beta-glucan synthase; EC Number: 2.4.1.34; Gene id: NCLIV_067880
- Hexokinase; EC Number: 2.7.1.1; Gene id: NCLIV_039820
- Galactokinase; EC Number: 2.7.1.6; Gene id: NCLIV_030570
- UTP-glucose-1-phosphate uridylyltransferase; EC Number: 2.7.7.9; Gene id: NCLIV_040400
- UTP-glucose-1-phosphate uridylyltransferase; EC Number: 2.7.7.9; Gene id: NCLIV_062050
- alpha-amylase; EC Number: 3.2.1.1; Gene id: Missing in annotation (May be absent)
- alpha-galactosidase; EC Number: 3.2.1.22; Gene id: NCLIV_054050
- beta-galactosidase; EC Number: 3.2.1.23; Gene id: NCLIV_009680
- beta-galactosidase; EC Number: 3.2.1.23; Gene id: NCLIV_009690
- glucan endo-1,3-beta-D-glucosidase; EC Number: 3.2.1.39; Gene id: NCLIV_035930
- UDP-glucose 4-epimerase; EC Number: 5.1.3.2; Gene id: NCLIV_046950
- Glucose-6-phosphate isomerase; EC Number: 5.3.1.9; Gene id: NCLIV_028830
- Phosphoglucomutase; EC Number: 5.4.2.2; Gene id: NCLIV_010960
- Phosphoglucomutase; EC Number: 5.4.2.2; Gene id: NCLIV_014450

The pathway of starch and galactose metabolism is a metabolic capability which is absent in Plasmodium falciparum and present in Coccidians. This pathway is constructed with KEGG reference pathways of starch and sucrose metabolism and galactose metabolism as templates. Both KEGG pathways were combined as only small parts of both reference pathways are present in Coccidia and there are few enzymes which are common to both pathways.
Unlike Plasmodium, Coccidian species such as Toxoplasma, Neospora and Eimeria species can store carbohydrates in polysaccharide granules. This can be due to the differences in life cycle stages when compared to other apicomplexans. The bradyzoite and sporozoite forms of Coccidians Toxoplasma gondii, Neospora caninum and Eimeria tenella store carbohydrates in the form of ‘floridean starch’, a variant of amylopectin which has only been found in red algae previously. It has also been shown that T. gondii and E. tenella prefers UDP-glucose than ADP-glucose as substrate [1, 2]. It has also been shown that the transcription of the Toxoplasma genes encoding the enzymes involved in floridean starch/amylopectin metabolism are stage dependent. The enzymes catalysing catabolic functions such as alpha-glucan phosphorylase, alpha-glucosidase and alpha-amylase are preferentially expressed at the bradyzoite stage and the anabolic enzymes involved in biosynthesis of floridean starch such as starch (amylopectin) synthase and 1,4-alpha-glucan branching enzyme are preferentially expressed in tachyzoites [1]. The gene for bifunctional trehalose phosphate synthase/trehalose phosphatase enzyme was predicted on all Coccidian species and its expression was experimentally confirmed in Cryptosporidium parvum oocysts. It is also suggested as a novel drug target as it is absent in animals [3]. Analysis of the Toxoplasma and Neospora genomes also shows that they can synthesise galactose from UDP-glucose via the action of UDP-glucose 4-epimerase (5.1.3.2) and beta-galactosidase (3.2.1.23). The only difference between T. gondii and N. caninum is the absence of gene for alpha-amylase enzyme in the present gene models of N. caninum.

Sources and fates of metabolites:
- substrate alpha-D-Glucose-6P, from Glycolysis
- product alpha-D-Glucose, used in Glycolysis
- substrate alpha-D-Glucose-1P, from Glycolysis
- product beta-D-Fructose, used in Mannose and fructose metabolism
- substrate beta-D-Fructose-6P, from Glycolysis
- product Trehalose, used in ?
- substrate Maltose, from Host?
- product Dextrin, used in ?
